USP34 (Homo sapiens): relations recorded in Comparative Toxicogenomics Database
This database curates links between chemicals and genes. Its gene-to-gene pairs are inferred by rule, often only because both genes are linked to the same chemical, so the cited papers may not show a direct effect.

USP34 has its expression controlled by INS [PMID 28628672]; NOG [PMID 27188386].
USP34 is affected by (-)-demecolcine [PMID 23649840]; (-)-epigallocatechin 3-gallate [PMID 22079256]; 2,4,6-tribromophenol [PMID 31675489]; 2,4-dibromophenyl 2,4,6-tribromophenyl ether [PMID 31675489]; 3,3',5,5'-tetrabromobisphenol A [PMID 31675489]; 3-isobutyl-1-methyl-7H-xanthine [PMID 28628672]; CGP 52608 [PMID 28238834]; FR900359 [PMID 37730182]; Lactic Acid [PMID 30851411]; N(alpha)-methyl-L-tryptophan [PMID 31054353]; Vincristine [PMID 23649840]; aflatoxin B1 [PMID 27153756]; aristolochic acid A [PMID 33212167]; benzo[a]pyrene [PMID 20106945, 21632981, 26001963, 26238291]; benzo[a]pyrene diol epoxide I [PMID 19150397, 20018196]; bisphenol A [PMID 31675489]; bisphenol F [PMID 28628672]; cadmium atom [PMID 35301059]; caffeine [PMID 35688186]; cisplatin [PMID 27594783]; clozapine [PMID 34122009]; coumarin [PMID 35688186]; decabromodiphenyl ether [PMID 31675489]; dexamethasone [PMID 28628672]; dorsomorphin [PMID 27188386].
USP34 is affected by doxorubicin [PMID 29803840]; formaldehyde [PMID 20655997, 23649840]; indometacin [PMID 28628672]; ivermectin [PMID 32959892]; lead diacetate [PMID 22839698]; methyl methanesulfonate [PMID 23649840]; methylmercury chloride [PMID 26272509]; potassium chromate [PMID 22079256]; sunitinib [PMID 31533062]; testosterone enanthate [PMID 17440010]; thimerosal [PMID 27188386]; trichostatin A [PMID 24935251, 26272509, 27188386]; valproic acid [PMID 23179753, 25192806]; vorinostat [PMID 27188386]; zinc protoporphyrin [PMID 22839698].
USP34 is in a complex with RORA.